MNXR100652: Hydroxyisourate hydrolase

Reaction: (S)-5-hydroxyisourate (MNXM1137) + H2O (WATER) = (S)-2-oxo-4-hydroxy-4-carboxy-5-ureidoimidazoline (MNXM1805) + H(+) (MNXM1)
Mass and charge balanced.
Compounds:
- (S)-5-hydroxyisourate (MNXM1137; metacycM:5-HYDROXYISOURATE), C5H4N4O4, charge 0, SMILES O=C1N=C2NC(=O)N[C@@]2(O)C(=O)N1
- H2O (WATER; mnx:WATER), H2O, charge 0, SMILES [H]O[H]
- (S)-2-oxo-4-hydroxy-4-carboxy-5-ureidoimidazoline (MNXM1805; metacycM:CPD-5821), C5H5N4O5, charge -1, SMILES NC(=O)NC1=NC(=O)N[C@@]1(O)C(=O)[O-]
- H(+) (MNXM1; mnx:PROTON), H, charge 1, SMILES [H+]
EC numbers: 3.5.2.17 (hydroxyisourate hydrolase)

The same reaction in each source database:
- BiGG HIUH (Hydroxyisourate hydrolase): 5-Hydroxy-2-oxo-4-ureido-2,5-dihydro-1H-imidazole-5-carboxylate = H2O H2O + 5-Hydroxyisourate
- BiGG HIUH_c (Hydroxyisourate hydrolase): 5-Hydroxy-2-oxo-4-ureido-2,5-dihydro-1H-imidazole-5-carboxylate = H2O H2O + 5-Hydroxyisourate
- BiGG HURH (5-hydroxyisourate amidohydrolase): H+ + 5-Hydroxy-2-oxo-4-ureido-2,5-dihydro-1H-imidazole-5-carboxylate = H2O H2O + 5-Hydroxyisourate
- KEGG R06601 (5-hydroxyisourate amidohydrolase): 5-Hydroxyisourate + H2O <=> 5-Hydroxy-2-oxo-4-ureido-2,5-dihydro-1H-imidazole-5-carboxylate
- MetaCyc 3.5.2.17-RXN: (S)-5-hydroxyisourate + H2O => (S)-2-oxo-4-hydroxy-4-carboxy-5-ureidoimidazoline + H+
- Rhea 23736: 5-hydroxyisourate + H2O = 5-hydroxy-2-oxo-4-ureido-2,5-dihydro-1H-imidazole-5-carboxylate + H(+)
- SABIO-RK 6176: H2O + 5-Hydroxyisourate = 5-Hydroxy-2-oxo-4-ureido-2,5-dihydro-1H-imidazole-5-carboxylate
- ModelSEED rxn04453 (5-hydroxyisourate amidohydrolase; 5-Hydroxyisourate amidohydrolase; 5-hydroxyisourate hydrolase; HIUHase; Hydroxyisourate hydrolase; R06601; hydroxyisourate hydrolase): H2O + 5-Hydroxyisourate = H+ + 5-Hydroxy-2-oxo-4-ureido-2,5-dihydro-1H-imidazole-5-carboxylate
- ModelSEED rxn18179 (HIUHase; 3.5.2.17-RXN.x; 5-Hydroxyisourate amidohydrolase; 5-hydroxyisourate amidohydrolase; 5-hydroxyisourate hydrolase; Hydroxyisourate hydrolase; hydroxyisourate hydrolase): H2O + 5-Hydroxyisourate = H+ + 5-Hydroxy-2-oxo-4-ureido-2,5-dihydro-1H-imidazole-5-carboxylate
- ModelSEED rxn31747 (Hydroxyisourate hydrolase; 5-Hydroxyisourate amidohydrolase; 5-hydroxyisourate amidohydrolase; 5-hydroxyisourate hydrolase; HIUHase; hydroxyisourate hydrolase; rxn103_v): H2O + 5-Hydroxyisourate = H+ + 5-Hydroxy-2-oxo-4-ureido-2,5-dihydro-1H-imidazole-5-carboxylate
- ModelSEED rxn35444 (hydroxyisourate hydrolase; 5-Hydroxyisourate amidohydrolase; 5-hydroxyisourate amidohydrolase; 5-hydroxyisourate hydrolase; HIUHase; Hydroxyisourate hydrolase; R_HIUH): H2O + 5-Hydroxyisourate = H+ + 5-Hydroxy-2-oxo-4-ureido-2,5-dihydro-1H-imidazole-5-carboxylate
